Regulon: CsoR regulon
Organism: Corynebacterium glutamicum ATCC 13032
Source: RegPrecise 3
Regulator type: Transcription factor
Regulation mode: repressor
Size: 4 genes in 2 operons
Method: comparative genomics reconstruction; positions are relative to the first gene's start codon
Biological process: Copper resistance
Effector: Copper ion, (Cu+)
Regulator family: CsoR
Regulator locus tag: cg0463
Regulog: CsoR - Corynebacteriaceae

Regulated operons:
- copY-copB. Site: ATACCCCATAGGGGTAT at -222 (score 6.2). Genes: copY (cg3282): Copper insertion chaperone and transporter component; copB (cg3281): Copper-translocating P-type ATPase (EC 3.6.3.4).
- copA-csoR. Site: ATACCCCTAGGGGGTAT at -58 (score 6.5). Genes: copA (cg0464): Copper-translocating P-type ATPase (EC 3.6.3.4); csoR (cg0463): Copper resistance transcriptional regulator CsoR, CsoR family.
